MNXR182928: reaction in the MetaNetX namespace

Reaction: 2-(1-hydroxyethyl)thiamine diphosphate (MNXM1705) + Enzyme N6-(lipoyl)lysine (MNXM741255) = thiamine diphosphate (MNXM256) + [Dihydrolipoyllysine-residue acetyltransferase] S-acetyldihydrolipoyllysine (MNXM738856)
Not balanced or not checked.
Compounds:
- 2-(1-hydroxyethyl)thiamine diphosphate (MNXM1705; chebi:58939), C14H20N4O8P2S, charge -2, SMILES CC1=NC(N)=C(C[N+]2=C(C(C)O)SC(CCOP(=O)([O-])OP(=O)([O-])[O-])=C2C)C=N1
- Enzyme N6-(lipoyl)lysine (MNXM741255; seedM:cpd19171), C8H14NOS2*, charge 0, SMILES [*]NC(=O)CCCCC1CCSS1
- thiamine diphosphate (MNXM256; chebi:58937), C12H16N4O7P2S, charge -2, SMILES CC1=NC(N)=C(C[N+]2=CSC(CCOP(=O)([O-])OP(=O)([O-])[O-])=C2C)C=N1
- [Dihydrolipoyllysine-residue acetyltransferase] S-acetyldihydrolipoyllysine (MNXM738856; chebi:80404), C10H18NO2S2*, charge 0, SMILES [*]NC(=O)CCCCC(S)CCSC(C)=O

The same reaction in each source database:
- ModelSEED rxn39387: 2-Hydroxyethyl-ThPP + Enzyme N6-(lipoyl)lysine = TPP + [Dihydrolipoyllysine-residue acetyltransferase] S-acetyldihydrolipoyllysine
